MNXR168512: reaction in the MetaNetX namespace

Reaction: a 1,2-diacyl-sn-glycero-3-phosphate + H2O = a fatty acid + a 1-acyl-sn-glycero-3-phosphate
Not balanced or not checked.
Compounds:
- a 1,2-diacyl-sn-glycero-3-phosphate (MNXM1364417; chebi:58608), C5H5O8P*2, charge -2, SMILES [*]C(=O)OC[C@H](COP(=O)([O-])[O-])OC([*])=O
- H2O (WATER; mnx:WATER), H2O, charge 0, SMILES [H]O[H]
- a fatty acid (MNXM1371144; chebi:28868), CO2*, charge -1, SMILES [*]C(=O)[O-]
- a 1-acyl-sn-glycero-3-phosphate (MNXM728506; chebi:57970), C4H6O7P*, charge -2, SMILES [*]C(=O)OC[C@@H](O)COP(=O)([O-])[O-]

The same reaction in each source database:
- Rhea 44420: a 1,2-diacyl-sn-glycero-3-phosphate + H2O = a 1-acyl-sn-glycero-3-phosphate + a fatty acid + H(+)
